NR3C1
Organism: Homo sapiens
Protein name: Glucocorticoid receptor

Ligands in cell-cell communication lists:
- Corticosterone: listed by MEBOCOST, MetaLinksDB; metabolite nuclear receptor; metabolite activation; metabolite pred_bind; score 996; PMID 20615454
- Cortisol: listed by MEBOCOST, MetaLinksDB; metabolite nuclear receptor; metabolite activation; metabolite binding; score 999
- Deoxycorticosterone: listed by MEBOCOST, MetaLinksDB; metabolite nuclear receptor; metabolite activation
- 17-Epiestriol: listed by MetaLinksDB; metabolite binding; score 393
- 17-Hydroxyprogesterone: listed by MetaLinksDB; metabolite binding; score 919
- 17a-Ethynylestradiol: listed by MetaLinksDB; metabolite binding; score 349
- 5b-Dihydrotestosterone: listed by MetaLinksDB; metabolite binding; score 212
- 9-cis-Retinoic acid: listed by MetaLinksDB; metabolite binding; score 433
- Alclometasone: listed by MetaLinksDB; metabolite binding; score 833; metabolite activation
- Aldo (made or released through CYP11B2): listed by CellChatDB v2; Aldo signalling; non-protein signaling; PMID 28116713
- Aldosterone: listed by MetaLinksDB; metabolite activation; metabolite pred_bind; score 981; metabolite binding
- AldosteroneCorticosterone (made or released through CYP11B2): listed by CellPhoneDB v5; Signaling by Steroids; ligand-receptor
- Amcinonide: listed by MetaLinksDB; metabolite binding; score 828; metabolite activation
- Androstanedione: listed by MetaLinksDB; metabolite binding; score 290
- Androstenedione: listed by MetaLinksDB; metabolite binding; score 284
- Androstenol: listed by MetaLinksDB; metabolite binding; score 438
- Beclometasone dipropionate: listed by MetaLinksDB; metabolite binding; score 884; metabolite activation
- Betamethasone: listed by MetaLinksDB; metabolite activation; metabolite binding; score 942
- Bexarotene: listed by MetaLinksDB; metabolite binding; score 274
- Budesonide: listed by MetaLinksDB; metabolite binding; score 991; metabolite inhibition; metabolite activation
- CYP11B1 (Cytochrome P450 11B1, mitochondrial): listed by OmniPath ligrecextra; PMID 28116713
- CYP11B2 (Cytochrome P450 11B2, mitochondrial): listed by OmniPath ligrecextra; PMID 28116713
- Calcitriol: listed by MetaLinksDB; metabolite binding; score 732
- Cholic acid: listed by MetaLinksDB; metabolite binding; score 437
- Ciclesonide: listed by MetaLinksDB; metabolite binding; score 885; score 970; metabolite activation
- Clocortolone: listed by MetaLinksDB; metabolite binding; score 800; metabolite activation
- Cort (made or released through CYP11B1): listed by CellChatDB v2; Cort signalling; non-protein signaling; PMID 28116713
- Corticosterone (made or released through CYP11B1): listed by CellPhoneDB v5; Signaling by Steroids; ligand-receptor
- Cortisone: listed by MetaLinksDB; metabolite activation; score 969
- Cortisone acetate: listed by MetaLinksDB; metabolite binding; score 881; metabolite activation
- Crustecdysone: listed by MetaLinksDB; metabolite binding; score 400
- Danazol: listed by MetaLinksDB; metabolite binding; score 408
- Desonide: listed by MetaLinksDB; metabolite binding; score 800; metabolite activation
- Desoximetasone: listed by MetaLinksDB; metabolite activation; metabolite binding; score 967
- Dexamethasone: listed by MetaLinksDB; metabolite binding; score 998; metabolite activation
- Diflorasone: listed by MetaLinksDB; metabolite binding; score 800; metabolite activation
- Difluprednate: listed by MetaLinksDB; metabolite binding; score 800; metabolite activation
- Dihydrotestosterone: listed by MetaLinksDB; metabolite binding; score 764
- Epitestosterone: listed by MetaLinksDB; metabolite binding; score 474
- Estradiol: listed by MetaLinksDB; metabolite binding; score 981; metabolite inhibition; metabolite activation
- Ethynodiol Diacetate: listed by MetaLinksDB; metabolite binding; score 351
- Fludrocortisone: listed by MetaLinksDB; metabolite binding; score 915; metabolite activation
- Flumethasone Pivalate: listed by MetaLinksDB; metabolite binding; score 800; metabolite activation
- Flunisolide: listed by MetaLinksDB; metabolite binding; score 986; metabolite activation
- Fluocinonide: listed by MetaLinksDB; metabolite binding; score 974; metabolite activation
- Fluorometholone: listed by MetaLinksDB; metabolite binding; score 957; metabolite activation
- Fluoxymesterone: listed by MetaLinksDB; metabolite binding; score 800; metabolite inhibition
- Flurandrenolide: listed by MetaLinksDB; metabolite binding; score 962; metabolite activation
- Fluticasone propionate: listed by MetaLinksDB; metabolite binding; score 995; metabolite inhibition; metabolite activation
- Glycerol: listed by MetaLinksDB; metabolite binding; score 869
- HMGB1 (High mobility group protein B1): listed by Qiao 2014
- HSD11B1 (11-beta-hydroxysteroid dehydrogenase 1): listed by Pavlicev 2017
- HSD3B1 (3 beta-hydroxysteroid dehydrogenase/Delta 5-->4-isomerase type 1): listed by Pavlicev 2017
- Halobetasol Propionate: listed by MetaLinksDB; metabolite binding; score 800; metabolite activation
- Isoursodeoxycholic acid: listed by MetaLinksDB; metabolite binding; score 393
- Liothyronine: listed by MetaLinksDB; metabolite binding; score 389
- Lithocholic acid: listed by MetaLinksDB; metabolite binding; score 561
- Loteprednol: listed by MetaLinksDB; metabolite binding; score 800; metabolite activation
- Medrysone: listed by MetaLinksDB; metabolite binding; score 800; metabolite activation
- Methylprednisolone: listed by MetaLinksDB; metabolite activation; metabolite binding; score 986
- Methyltestosterone: listed by MetaLinksDB; metabolite binding; score 519
- Mifepristone: listed by MetaLinksDB; metabolite binding; score 999; metabolite inhibition; metabolite activation
- Mometasone: listed by MetaLinksDB; metabolite binding; score 930; metabolite activation
- Nandrolone: listed by MetaLinksDB; metabolite binding; score 556
- Norethindrone: listed by MetaLinksDB; metabolite binding; score 635
- Oleic acid: listed by MetaLinksDB; metabolite binding; score 388
- PA(16:0/16:0): listed by MetaLinksDB; metabolite binding; score 484
- Paramethasone: listed by MetaLinksDB; metabolite binding; score 800; metabolite activation
- Polyethylene glycol: listed by MetaLinksDB; metabolite binding; score 832
- Prednicarbate: listed by MetaLinksDB; metabolite binding; score 800; score 833; metabolite activation
- Prednisolone: listed by MetaLinksDB; metabolite binding; score 997; metabolite activation
- Prednisone: listed by MetaLinksDB; metabolite activation; metabolite binding; score 978
- Progesterone: listed by MetaLinksDB; metabolite binding; score 991
- Rimexolone: listed by MetaLinksDB; metabolite binding; score 800; score 828; metabolite activation
- Spironolactone: listed by MetaLinksDB; metabolite binding; score 988; metabolite inhibition
- Stanozolol: listed by MetaLinksDB; metabolite binding; score 301
- Testosterone: listed by MetaLinksDB; metabolite binding; score 968; metabolite activation
- Testosterone Propionate: listed by MetaLinksDB; metabolite binding; score 310
- Triamcinolone: listed by MetaLinksDB; metabolite binding; score 952; metabolite activation
- all-trans-Retinoic acid: listed by MetaLinksDB; metabolite binding; score 759